Curated chemical-gene interactions, Comparative Toxicogenomics Database
Organism: Rattus norvegicus

The compound results in increased expression of mRNA:
- Agt, Agtr1a, Ang, Cyba, Cybb, Ncf1, Nox1, Nox4 (PMID 20553828)
- Il6, Jak1, Jak2, Jak3, Socs2, Stat1, Stat3, Tnf (PMID 21146578)
- Cyp21a1, Hsd3b1 (PMID 19733641)
- Ahr (PMID 21377486)

The compound affects the expression of mRNA:
- Cyba, Cybb, Ncf1, Nox1, Nox4, Socs1, Socs3 (PMID 21146578)
- Ace, Ren (PMID 20553828)

The compound results in decreased expression of mRNA:
- Cyp11a1, Cyp11b1, Cyp11b2 (PMID 19733641)
- Atp1b1, Nr3c2 (PMID 20553828)
- Hsd17b3, Star (PMID 21377486)

The compound results in decreased expression of protein:
- Fshb (PMID 21377486)

The compound results in increased expression of protein:
- Lhb (PMID 21377486)

Effects on cell and tissue processes:
- the compound results in decreased aldosterone biosynthetic process, in Plasma (PMID 26802905)

Compound: Mequindox (MeSH C545385)
